Map: Methionine metabolism
KEGG network variation map nt06030, Homo sapiens
Category: Pathway view; Amino acid metabolism

## Members
- Methionine degradation (N01607): Met -- MAT >> (GNMT,DNMT) >> AHCY -> Hcy+Adenosine
- Adenosine phosphorylation (N01627): Adenosine -- ADK -> AMP
- Cysteine biosynthesis (N01628): Ser+Hcy -- CBS >> CTH -> Cys
- Remethylation, THF to 5-MTHF (N01629): THF -- SHMT >> MTHFR -> 5-MTHF
- Remethylation, Hcy to Met (N01630): Hcy+5-MTHF -- (BHMT1/2,MTR) -> Met+THF

## Diseases
- Hypermethioninemia (H00184)

## Cross-references
- PATH: hsa00270 hsa00230 hsa00670
- MD: hsa_M00035 hsa_M00338
